ZFYVE9: innate immunity interactions
Curated in InnateDB. Organism: Homo sapiens.

- SMAD2 interacts with ZFYVE9 (physical association). two hybrid, PMID 15231748; anti bait coimmunoprecipitation, PMID 18511908; coimmunoprecipitation, mesangial cell, renal cortex, PMID 15613484; anti tag coimmunoprecipitation, epithelial cell, embryonic kidney cell line, PMID 17272273; tandem affinity purification, keratinocyte, keratinocyte cell line, PMID 18729074; affinity chromatography technology, PMID 15356634; affinity chromatography technology, PMID 18511908; affinity chromatography technology, PMID 9865696; affinity chromatography technology, PMID 11094085; affinity chromatography technology, PMID 18729074; affinity chromatography technology, PMID 16916642; affinity chromatography technology, PMID 23687300
- SMAD4 interacts with ZFYVE9 (physical association). coimmunoprecipitation, mesangial cell, renal cortex, PMID 15613484